Organism: Arthrobacter sp. (strain FB24)

Member: Acyl carrier protein, gene acpP (Arth_2468), UniProt A0JXS7
  Location: Cytoplasm
  Function: Carrier of the growing fatty acid chain in fatty acid biosynthesis.
  Evidence for the pathway: by sequence model

Pathway: fatty acid biosynthesis (lipid metabolism) in Arthrobacter sp. (strain FB24).
